17beta-hydroxysteroid UDP-glucuronosyltransferase
KEGG reaction R02502

Equation:
Testosterone + UDP-glucuronate <=> Testosterone glucuronide + UDP

Compounds:
- UDP (C00015, C9H14N2O12P2)
- UDP-glucuronate (C00167, C15H22N2O18P2)
- Testosterone (C00535, C19H28O2)
- Testosterone glucuronide (C11134, C25H36O8)

Substrate-product pairs:
- UDP / UDP-glucuronate (RC00005)
- Testosterone / Testosterone glucuronide (RC00049)

Pathways:
- Steroid hormone biosynthesis (map00140)

Enzymes:
- glucuronosyltransferase (EC 2.4.1.17)

Orthologs:
- glucuronosyltransferase (UGT, K00699): human UGT2B11, UGT2A1, UGT2B28, UGT1A10, UGT1A8, UGT1A7, UGT1A6, UGT1A5, UGT1A9, UGT1A4, UGT1A1, UGT1A3, UGT2A2, UGT2B4, UGT2B7, UGT2B10, UGT2B15, UGT2B17, UGT2A3
